Nanotubes, Carbon
organism not stated, Comparative Toxicogenomics Database, MeSH D037742

Nanotubes, Carbon results in increased expression of mRNA:
- CCL2, VEGFA (PMID 23845593)

Nanotubes, Carbon results in increased expression of protein:
- CCL2, VEGFA (PMID 23845593)

Nanotubes, Carbon results in increased secretion of protein:
- IFNG, IL6 (PMID 19150385)

Interactions in context:
- [Nanotubes, Carbon binds to ALB protein] inhibits the reaction [endotoxin, Escherichia coli results in increased expression of PTGS2 protein] (PMID 17709331)
- Poloxamer inhibits the reaction [ALB protein binds to Nanotubes, Carbon] (PMID 17709331)
- Poloxamer results in decreased activity of [ALB protein binds to Nanotubes, Carbon] (PMID 17709331)
- Nanotubes, Carbon affects the folding of and results in decreased activity of CAT protein (PMID 24616245)

Effects on cell and tissue processes:
- Nanotubes, Carbon analog results in increased positive regulation of reactive oxygen species biosynthetic process, in Bronchioles, Epithelial Cells (PMID 32771490)
